Possible Homo sapiens genes, matched automatically to the figure's text: CASR, PLCB3, PLCB4, PLCG1, PLCB1, PLCE1, PLCD4, PLCD3, PLCB2, PLCD1, PLCG2, PLCZ1, EXOSC8, BCL2

Caption: Schematic diagram of L-ornithine activated ROCE pathway protecting PT cell. L-ornithine (L-Orn) allosterically activates the CaSR and triggers the ROCE Ca2+signaling pathway. The resulting Ca2+-entry prevents necrosis or apoptosis by inhibiting the downstream mechanism of ROS formation, induction of oxidative stress, and expressions of BAX and p-P38 pro-apoptotic pathway. CaSR: Ca2+-sensing receptor; Gp: G-protein; ER: endoplasmic reticulum; PLC: Phospholipase C; DAG: diacylglycerol.
Paper: L-ornithine activates Ca2+ signaling to exert its protective function on human proximal tubular cells. Samuel Shin, et al. Cell Signal. ;67:109484-109484. PMC7302702, F8
Pathway figure: L-ornithine activated ROCE pathway protecting PT cell
